Complex: Vangl1-Dvl2 complex
Species: Mus musculus
Database: CORUM
Functions: plasma membrane
Cell line: E13.5 mouse embryos
Purification: anti tag coimmunoprecipitation; pull down; two hybrid
Reference: PMID 15456783

Subunits (2):
- Dvl2 (dishevelled segment polarity protein 2): Segment polarity protein dishevelled homolog DVL-2
- Vangl1 (VANGL planar cell polarity 1): Vang-like protein 1
